RPS2P55 (Homo sapiens): relations recorded in Comparative Toxicogenomics Database

RPS2P55 is affected by chloropicrin [PMID 26352163, 28476498]; methylparaben [PMID 31745603]; temozolomide [PMID 31758290].